Mitochondrial Redox Metabolism: The Epicenter of Metabolism during Cancer Progression
Mitochondrial Redox Metabolism: The Epicenter of Metabolism during Cancer Progression. Feroza K. Choudhury. Antioxidants (Basel). 2021 Nov;10(11):1838. PMC8615124, F3

Cytosolic reducing equivalents supporting the mitochondrial redox balance during metastatic dissemination. Glucose and glutamine metabolisms are attenuated during metastatic dissemination to mitigate the accumulation of mitochondrial reactive oxygen species (ROS). Glutamine goes through reductive carboxylation, where isocitrate dehydrogenase 1 (IDH1) consumes NADPH from the cytosol, and citrate generated in this process enters into the mitochondria to support NAPDH production via isocitrate dehydrogenase 2 (IDH2) and fortify the ROS defense. Glucose is metabolized through the pentose phosphate pathway to provide cytosolic NAPDH needed by IDH1. Oxaloacetate (OAA) produced via reductive carboxylation is metabolized by malate dehydrogenase 1 (MDH1) in the cytosol to produce NAD+ to support the glycolytic flux. α-KG, α-ketoglutarate; Asp, aspartate.

Automatic matches of the figure's words to Homo sapiens gene names (unchecked): IDH2, MDH1, IDH1
